Possible Homo sapiens genes, matched automatically to the figure's text: CRH, CRHR1, IL6, NGF

Caption: Interaction of sebaceous gland-expressed neuropeptides and sexual hormones. Corticotropin-releasing hormone (CRH) – after binding the corticotropin-releasing hormone receptor 1 (CRHR1) -stimulates sebaceous lipogenesis and testosterone release, while testosterone inhibits the expression of CRHR1. Green symbols and arrows indicate anti-inflammatory activity; red symbols and arrows indicate inflammatory potential. Double lines on the arrows indicate inhibition. Blue symbols indicate targets of the pathway, whereas testosterone might induce a negative feedback to CRH by inhibiting the expression levels of its receptor CRHR1. ø, CRH does probably not inhibit IL1. 3βHSD1, 3β-hydroxysteroid dehydrogensase 1; αMSH, α-melanocortin-stimulating hormone; IL1RA, Interleukin 1 receptor antagonist; NGF, neural growth factor.
Paper: Sebaceous immunobiology - skin homeostasis, pathophysiology, coordination of innate immunity and inflammatory response and disease associations. Christos C. Zouboulis, et al. Front Immunol. 2022;13:1029818. PMC9686445, F6
Pathway figure: Sebaceous immunobiology - skin homeostasis, pathophysiology, coordination of innate immunity and inflammatory response and disease associations
